Type: synthetic organic, approved drug

Targets:
1. kinase insert domain receptor [KDR] (inhibitor, inhibition; pIC50 10.5; human; PMID 21926191)
2. MET proto-oncogene, receptor tyrosine kinase [MET] (inhibitor, inhibition; pIC50 8.9; human; PMID 21926191)
3. ret proto-oncogene [RET] (inhibitor, inhibition; pIC50 8.0; human; PMID 29657135)

Ligand: cabozantinib